Organism: Bartonella tribocorum (strain DSM 28219 / CCUG 45778 / CIP 105476 / IBS 506)

Member: tRNA-cytidine(32) 2-sulfurtransferase, gene ttcA (BT_1159), UniProt A9IUA2, EC 2.8.1.-
  cytidine(32) in tRNA + S-sulfanyl-L-cysteinyl-[cysteine desulfurase] + AH2 + ATP => 2-thiocytidine(32) in tRNA + L-cysteinyl-[cysteine desulfurase] + A + AMP + diphosphate + H(+) [RHEA:57048]
  Cofactors: Mg(2+), [4Fe-4S] cluster
  Location: Cytoplasm
  Function: Catalyzes the ATP-dependent 2-thiolation of cytidine in position 32 of tRNA, to form 2-thiocytidine (s(2)C32). The sulfur atoms are provided by the cysteine/cysteine desulfurase (IscS) system.
  Evidence for the pathway: by sequence model

Pathway: tRNA modification in Bartonella tribocorum (strain DSM 28219 / CCUG 45778 / CIP 105476 / IBS 506).
